Pathway: AMP biosynthesis via salvage pathway
Organism: Escherichia coli (strain UTI89 / UPEC)

Class: Purine metabolism

Sub-pathway: AMP from adenine
Step 1 of 1: Adenine phosphoribosyltransferase, gene apt (UTI89_C0496), UniProt Q1RF67, EC 2.4.2.7
  AMP + diphosphate = 5-phospho-alpha-D-ribose 1-diphosphate + adenine [RHEA:16609]
  Location: Cytoplasm
  Function: Catalyzes a salvage reaction resulting in the formation of AMP, that is energically less costly than de novo synthesis.
  Evidence for the pathway: by sequence model
